Automatic matches of the figure's words to Homo sapiens gene names (unchecked): ATF4, ELF2, WFS1, MT-ATP6, ATF6, TRAF2, SON, BCL2, HLA-DRB1, CASP12, 100187907, SELL, SVIP, UBA2, SKP1, RBX1
Automatic matches of the figure's words to Mus musculus gene names (unchecked): ap, Pt, Atf4, Elf2, Wfs1, mt-Atp6, Atf6, Traf2, Son, Bcl2, Casp12, Sell, us, Ca1, Svip, H20, Uba2, Skp1, Rbx1, Cul1

Caption: Changes in differentially expressed genes of KEGG pathway related to protein processing in ER after 6-h (A) or 24-h (B) treatment with 2b compared with control cells. Downregulated genes appear in green and upregulated genes appear in red.
Paper: The Isoxazole Derivative of Usnic Acid Induces an ER Stress Response in Breast Cancer Cells That Leads to Paraptosis-like Cell Death. Agnieszka Pyrczak-Felczykowska, et al. Int J Mol Sci. 2022 Feb;23(3):1802. PMC8837022, F3
Pathway figure: Isoxazole Derivative of Usnic Acid Induces an ER Stress Response in Breast Cancer Cells That Leads to Paraptosis-like Cell Death
